MNXR113872: nebramycin 5' synthase

Reaction: diphosphate + carbamoyl adenylate + phosphate = carbamoyl phosphate + ATP + H2O
Mass and charge balanced.
Compounds:
- diphosphate (MNXM11; chebi:33019), HO7P2, charge -3, SMILES [H]OP(=O)([O-])OP(=O)([O-])[O-]
- carbamoyl adenylate (MNXM145614; chebi:73674), C11H14N6O8P, charge -1, SMILES NC(=O)OP(=O)([O-])OC[C@H]1O[C@@H](N2C=NC3=C2N=CN=C3N)[C@H](O)[C@@H]1O
- phosphate (MNXM9; chebi:43474), HO4P, charge -2, SMILES [H]OP(=O)([O-])[O-]
- carbamoyl phosphate (MNXM138; chebi:58228), CH2NO5P, charge -2, SMILES [H]N([H])C(=O)OP(=O)([O-])[O-]
- ATP (MNXM3; chebi:30616), C10H12N5O13P3, charge -4, SMILES NC1=NC=NC2=C1N=CN2[C@@H]1O[C@H](COP(=O)([O-])OP(=O)([O-])OP(=O)([O-])[O-])[C@@H](O)[C@H]1O
- H2O (WATER; mnx:WATER), H2O, charge 0, SMILES [H]O[H]
EC numbers: 6.1.2.2 (nebramycin 5' synthase)

The same reaction in each source database:
- KEGG R10541: Carbamoyl phosphate + ATP + H2O <=> Diphosphate + O-Carbamoyladenylate + Orthophosphate
- MetaCyc RXN-14552: carbamoyl phosphate + ATP + H2O => diphosphate + (O-carbamoyl)adenylate + phosphate
- Rhea 36375: carbamoyl phosphate + ATP + H2O = carbamoyl adenylate + phosphate + diphosphate
- ModelSEED rxn40312: H2O + ATP + Carbamoylphosphate = Phosphate + PPi + H+ + O-Carbamoyladenylate
